1-deoxy-D-xylulose 5-phosphate biosynthesis in Burkholderia cenocepacia (strain ATCC BAA-245 / DSM 16553 / LMG 16656 / NCTC 13227 / J2315 / CF5610) (Burkholderia cepacia (strain J2315))

Class: Metabolic intermediate biosynthesis

Sub-pathway: 1-deoxy-D-xylulose 5-phosphate from D-glyceraldehyde 3-phosphate and pyruvate
Step 1 of 1: 1-deoxy-D-xylulose-5-phosphate synthase, gene dxs (BceJ2315_43660), UniProt B4EN29, EC 2.2.1.7
  D-glyceraldehyde 3-phosphate + pyruvate + H(+) = 1-deoxy-D-xylulose 5-phosphate + CO2 [RHEA:12605]
  Cofactors: Mg(2+), thiamine diphosphate
  Evidence for the pathway: by sequence model
